# ITGB4+ITGA6
Organism: Homo sapiens

Ligands in cell-cell communication lists:
- IGF1 (Insulin-like growth factor 1): listed by CellPhoneDB v5; Signaling by Insulin-like growth factor; ligand-receptor
- NRG1 (Pro-neuregulin-1, membrane-bound isoform): listed by CellPhoneDB v5; Signaling by Neuregulin; ligand-receptor